Reactions and enzymes of one metabolic pathway
1. UDP-glucose + coniferyl alcohol = UDP + coniferin
   enzyme: coniferyl-alcohol glucosyltransferase (EC 2.4.1.111) [Arabidopsis thaliana UGT72E2, UGT72E3]
   note: natural substrates
   ids: KEGG R02594; MetaCyc 2.4.1.111-RXN; SABIO-RK 2500; BRENDA BR44141
2. coniferin + H2O = D-glucose + coniferol
   enzyme: coniferin beta-glucosidase (EC 3.2.1.126); beta-glucosidase (EC 3.2.1.21) [Homo sapiens GBA3; Escherichia coli K-12 bglX; Arabidopsis thaliana BGLU1, BGLU2, BGLU3, BGLU4, BGLU5, BGLU6, BGLU7, BGLU8, BGLU9, BGLU10, BGLU11, BGLU12]
   note: natural substrates
   ids: KEGG R02595; MetaCyc CONIFERIN-BETA-GLUCOSIDASE-RXN; SABIO-RK 2501; BRENDA BR2702
Gene names in square brackets are Swiss-Prot proteins with that EC number.

Pathway: coniferin metabolism (MetaCyc pathway; reactions matched in BKMS-react)